A0A0R4J090
Organism: Mus musculus

Receptors in cell-cell communication lists:
- Pirb (Paired immunoglobulin-like receptor B): listed by OmniPath ligrecextra; PMID 19124746